SLC35F2 (Homo sapiens): relations recorded in Comparative Toxicogenomics Database
This database curates links between chemicals and genes. Its gene-to-gene pairs are inferred by rule, often only because both genes are linked to the same chemical, so the cited papers may not show a direct effect.

SLC35F2 has its expression controlled by INS [PMID 28628672]; NOG [PMID 27188386].
SLC35F2 is affected by 17beta-estradiol [PMID 31614463]; 17beta-hydroxy-5alpha-androstan-3-one [PMID 29581250]; 2,3,7,8-tetrachlorodibenzodioxine [PMID 21632981]; 3-isobutyl-1-methyl-7H-xanthine [PMID 28628672]; 4,4'-sulfonyldiphenol [PMID 28628672]; N(alpha)-methyl-L-tryptophan [PMID 31054353]; all-trans-retinoic acid [PMID 21934132, 23724009, 33167477]; benzo[a]pyrene [PMID 32234424]; bisphenol A [PMID 20678512]; cadmium atom [PMID 23369406]; caffeine [PMID 35688186]; cisplatin [PMID 27392435]; cobalt dichloride [PMID 19320972]; copper(II) sulfate [PMID 19549813]; coumarin [PMID 35688186]; cyclosporin A [PMID 20106945, 25562108, 27989131]; deguelin [PMID 33512557]; dexamethasone [PMID 28628672]; dorsomorphin [PMID 27188386]; doxorubicin [PMID 29803840]; hydrogen peroxide [PMID 20044591]; indometacin [PMID 28628672]; methyl methanesulfonate [PMID 23649840]; panobinostat [PMID 26272509, 27188386]; phenylmercury acetate [PMID 26272509, 27188386].
SLC35F2 is affected by potassium chromate [PMID 22714537]; pyrimidifen [PMID 33512557]; rotenone [PMID 33512557]; tert-butyl hydroperoxide [PMID 15336504]; trichostatin A [PMID 24935251, 26272509, 27188386]; triclosan [PMID 30510588]; valproic acid [PMID 23179753, 23527032, 24383497, 25192806, 25979313, 26272509 and 3 more]; zidovudine [PMID 24292225].